Reaction: UDPglucose + Phloretin <-> UDP + Phloretin 3'-C-beta-D-glucoside (SABIO-RK)

Fortunella crassifolia: 2-hydroxyflavanone C-glucosyltransferase (EC 2.4.1.360), UGT708G1 (A0A224AM54). Source: C-Glycosyltransferases catalyzing the formation of di-C-glucosyl flavonoids in citrus plants (PMID 28370711).
  UDPglucose + Phloretin => UDP + Phloretin 3'-C-beta-D-glucoside